MUSK (Homo sapiens): relations recorded in Comparative Toxicogenomics Database

MUSK is affected by asbestos [PMID 17297452]; bisphenol A [PMID 27685785]; sarin [PMID 19522546]; valproic acid [PMID 29154799]; zoledronic acid [PMID 24714768].